igfbp2b (ZFIN:ZDB-GENE-090107-3)
GO-CAM causal activity model. Organism: Danio rerio.

Annotated activities:
- igfbp2b has insulin-like growth factor binding [PMID 19081843]